Reaction: CO2 + L-2-AMINO-ACID + NH4(+) = N-Carbamoyl-L-Amino-Acids + H2O
Not balanced or not checked.
Compounds:
- CO2 (MNXM13; chebi:16526), CO2, charge 0, SMILES O=C=O
- L-2-AMINO-ACID (MNXM527701; seedM:cpd27344), C2H4NO2*, charge 0, SMILES [*][C@H]([NH3+])C(=O)[O-]
- NH4(+) (MNXM729302; chebi:28938), H4N, charge 1, SMILES [H][N+]([H])([H])[H]
- N-Carbamoyl-L-Amino-Acids (MNXM727438; seedM:cpd27592), C3H4N2O3*, charge -1, SMILES [*][C@H](NC(N)=O)C(=O)[O-]
- H2O (WATER; mnx:WATER), H2O, charge 0, SMILES [H]O[H]

The same reaction in each source database:
- ModelSEED: H2O + 2 H+ + N-Carbamoyl-L-Amino-Acids = CO2 + NH3 + L-2-AMINO-ACID

Names: N-carbamoyl-L-amino-acid hydrolase; 3.5.1.87-RXN.c; L-N-carbamoylase; N-carbamoyl-L-amino acid amidohydrolase; N-carbamoyl-L-amino-acid amidohydrolase; N-carbamoylase (ambiguous); N-carbamyl L-amino acid amidohydrolase
EC numbers: 3.5.1.87 (N-carbamoyl-L-amino-acid hydrolase)
Source identifiers: ModelSEED rxn18174
MetaNetX MNXR174507
